Furazolidone
Gallus gallus, Comparative Toxicogenomics Database, MeSH D005664

Furazolidone results in decreased expression of protein:
- ALB (PMID 7491876)

Furazolidone results in decreased activity of protein:
- TKT (PMID 11960673)
